# Diaminobutyryl-citryl-ethanolamine
KEGG compound C23085

Properties:
  Formula: C12H21N3O8
  Exact mass: 335.1329
  Mol weight: 335.31

Pathways:
  Biosynthesis of various siderophores (map00975)
  Metabolic pathways (map01100)
  Biosynthesis of secondary metabolites (map01110)

Modules:
  Achromobactin biosynthesis, serine + citrate => achromobactin (M01058)

Cross-references:
  PubChem: 520621127
